Possible Homo sapiens genes, matched automatically to the figure's text: PROK1, RPS6KA1, INSRR, NGB, MAST2, TLL2, CREG1, NPM1, GH1, MNDA, GATA2, RNF112, CEBPA, GPSM3, TRA2B, EMCN, UBN1, RAD21, NHS

Caption: "Cancer, Hematological Disease, Cell Cycle" Network. Data were analyzed through the use of Ingenity Pathway Analysis (IPA) (Ingenuity® Systems, http://www.ingenuity.com) [].
Paper: Bioinformatics Interpretation of Exome Sequencing: Blood Cancer. Jiwoong Kim, et al. Genomics Inform. 2013 Mar;11(1):24-33. PMC3630382, Fig. 8
Pathway figure: "Cancer, Hematological Disease, Cell Cycle" Network
